An enzyme

Reaction
  Specific cleavage of Arg!Val bond in plasminogen to form plasmin

The enzyme described above: t-plasminogen activator
EC 3.4.21.68
Class: Hydrolases > Acting on peptide bonds (peptidases) > Serine endopeptidases
Also called: tissue plasminogen activator; plasminogen activator, tissue-type; tissue-type plasminogen activator; tPA; t-PA

Comment
  A peptidase of family S1 (trypsin family) from a wide variety of mammalian tissues, especially endothelial cells. Secreted as a single chain precursor which is cleaved to a two-chain form by plasmin. Activity is considerably enhanced by fibrin. Formerly included in EC 3.4.21.31 and EC 3.4.99.26

Orthologs
  tissue plasminogen activator (PLAT, K01343): human PLAT

History
  EC 3.4.21.68 created 1972 as EC 3.4.99.26, transferred 1978 as EC 3.4.21.31, part transferred 1992 to EC 3.4.21.68

References
  Pennica D et al. Cloning and expression of human tissue-type plasminogen activator cDNA in E. coli. Nature 301:214-21 (1983) PMID:6337343
  Loskutoff DJ and Schleef RR. Plasminogen activators and their inhibitors. Methods Enzymol 163:293-302 (1988) PMID:3148826
  Petersen LC et al. The effect of polymerised fibrin on the catalytic activities of one-chain tissue-type plasminogen activator as revealed by an analogue resistant to plasmin cleavage. Biochim Biophys Acta 952:245-54 (1988) PMID:2962643
  Verheijen JH. Tissue-type plasminogen activator and fast-acting plasminogen activator inhibitor in plasma. Methods Enzymol 163:302-9 (1988) PMID:3148827
  Gerard RD and Meidell RS. Regulation of tissue plasminogen activator expression. Annu Rev Physiol 51:245-62 (1989) PMID:2496643
  Collen D et al. The fibrinolytic system and its disorders. In: Handin RI, Lux SE, Stossel JP (eds). Blood: Principles and Practice of Hematology. 2nd ed. Philadelphia: J.B.Lippincott Company; 1990.
